UDP-N-acetyl-D-glucosamine:6-(alpha-D-mannosyl)-beta-D-mannosyl-glycoprotein 2-beta-N-acetyl-D-glucosaminyltransferase
KEGG reaction R07258

Equation:
UDP-N-acetyl-alpha-D-glucosamine + 6-(alpha-D-Mannosyl)-beta-D-mannosyl-R <=> UDP + 6-(2-[N-Acetyl-beta-D-glucosaminyl]-alpha-D-mannosyl)-beta-D-mannosyl-R

Compounds:
  UDP (C00015, C9H14N2O12P2)
  UDP-N-acetyl-alpha-D-glucosamine (C00043, C17H27N3O17P2)
  6-(2-[N-Acetyl-beta-D-glucosaminyl]-alpha-D-mannosyl)-beta-D-mannosyl-R (C04944, C20H34NO16R)
  6-(alpha-D-Mannosyl)-beta-D-mannosyl-R (C15543, C12H21O11R)

Substrate-product pairs:
  UDP / UDP-N-acetyl-alpha-D-glucosamine (RC00005)
  6-(2-[N-Acetyl-beta-D-glucosaminyl]-alpha-D-mannosyl)-beta-D-mannosyl-R / 6-(alpha-D-Mannosyl)-beta-D-mannosyl-R (RC00049)

Enzymes:
  alpha-1,6-mannosyl-glycoprotein 2-beta-N-acetylglucosaminyltransferase (EC 2.4.1.143)
